4-(5-benzo(1,3)dioxol-5-yl-4-pyridin-2-yl-1H-imidazol-2-yl)benzamide (part 71 of 119)
Homo sapiens, Comparative Toxicogenomics Database, MeSH C459179

- [NOG protein co-treated with mercuric bromide co-treated with dorsomorphin co-treated with 4-(5-benzo(1,3)dioxol-5-yl-4-pyridin-2-yl-1H-imidazol-2-yl)benzamide] results in decreased expression of NF1 mRNA (PMID 27188386)
- [NOG protein co-treated with methylmercuric chloride co-treated with dorsomorphin co-treated with 4-(5-benzo(1,3)dioxol-5-yl-4-pyridin-2-yl-1H-imidazol-2-yl)benzamide] results in decreased expression of NF1 mRNA (PMID 27188386)
- [NOG protein co-treated with Panobinostat co-treated with dorsomorphin co-treated with 4-(5-benzo(1,3)dioxol-5-yl-4-pyridin-2-yl-1H-imidazol-2-yl)benzamide] results in decreased expression of NF1 mRNA (PMID 27188386)
- [NOG protein co-treated with p-Chloromercuribenzoic Acid co-treated with dorsomorphin co-treated with 4-(5-benzo(1,3)dioxol-5-yl-4-pyridin-2-yl-1H-imidazol-2-yl)benzamide] results in decreased expression of NF1 mRNA (PMID 27188386)
- [NOG protein co-treated with Phenylmercuric Acetate co-treated with dorsomorphin co-treated with 4-(5-benzo(1,3)dioxol-5-yl-4-pyridin-2-yl-1H-imidazol-2-yl)benzamide] results in decreased expression of NF1 mRNA (PMID 27188386)
- [NOG protein co-treated with trichostatin A co-treated with dorsomorphin co-treated with 4-(5-benzo(1,3)dioxol-5-yl-4-pyridin-2-yl-1H-imidazol-2-yl)benzamide] results in decreased expression of NF1 mRNA (PMID 27188386)
- [NOG protein co-treated with Valproic Acid co-treated with dorsomorphin co-treated with 4-(5-benzo(1,3)dioxol-5-yl-4-pyridin-2-yl-1H-imidazol-2-yl)benzamide] results in decreased expression of NF1 mRNA (PMID 27188386)
- [NOG protein co-treated with mercuric bromide co-treated with dorsomorphin co-treated with 4-(5-benzo(1,3)dioxol-5-yl-4-pyridin-2-yl-1H-imidazol-2-yl)benzamide] results in decreased expression of NFASC mRNA (PMID 27188386)
- [NOG protein co-treated with Panobinostat co-treated with dorsomorphin co-treated with 4-(5-benzo(1,3)dioxol-5-yl-4-pyridin-2-yl-1H-imidazol-2-yl)benzamide] results in decreased expression of NFASC mRNA (PMID 27188386)
- [NOG protein co-treated with p-Chloromercuribenzoic Acid co-treated with dorsomorphin co-treated with 4-(5-benzo(1,3)dioxol-5-yl-4-pyridin-2-yl-1H-imidazol-2-yl)benzamide] results in decreased expression of NFASC mRNA (PMID 27188386)
- [NOG protein co-treated with Phenylmercuric Acetate co-treated with dorsomorphin co-treated with 4-(5-benzo(1,3)dioxol-5-yl-4-pyridin-2-yl-1H-imidazol-2-yl)benzamide] results in decreased expression of NFASC mRNA (PMID 27188386)
- [NOG protein co-treated with Valproic Acid co-treated with dorsomorphin co-treated with 4-(5-benzo(1,3)dioxol-5-yl-4-pyridin-2-yl-1H-imidazol-2-yl)benzamide] results in increased expression of NFASC mRNA (PMID 27188386)
- [NOG protein co-treated with Phenylmercuric Acetate co-treated with dorsomorphin co-treated with 4-(5-benzo(1,3)dioxol-5-yl-4-pyridin-2-yl-1H-imidazol-2-yl)benzamide] results in increased expression of NFAT5 mRNA (PMID 27188386)
- [NOG protein co-treated with trichostatin A co-treated with dorsomorphin co-treated with 4-(5-benzo(1,3)dioxol-5-yl-4-pyridin-2-yl-1H-imidazol-2-yl)benzamide] results in increased expression of NFAT5 mRNA (PMID 27188386)
- [NOG protein co-treated with entinostat co-treated with dorsomorphin co-treated with 4-(5-benzo(1,3)dioxol-5-yl-4-pyridin-2-yl-1H-imidazol-2-yl)benzamide] results in increased expression of NFATC1 mRNA (PMID 27188386)
- [NOG protein co-treated with entinostat co-treated with dorsomorphin co-treated with 4-(5-benzo(1,3)dioxol-5-yl-4-pyridin-2-yl-1H-imidazol-2-yl)benzamide] results in decreased expression of NFATC4 mRNA (PMID 27188386)
- [NOG protein co-treated with Panobinostat co-treated with dorsomorphin co-treated with 4-(5-benzo(1,3)dioxol-5-yl-4-pyridin-2-yl-1H-imidazol-2-yl)benzamide] results in decreased expression of NFATC4 mRNA (PMID 27188386)
- [NOG protein co-treated with Phenylmercuric Acetate co-treated with dorsomorphin co-treated with 4-(5-benzo(1,3)dioxol-5-yl-4-pyridin-2-yl-1H-imidazol-2-yl)benzamide] results in decreased expression of NFATC4 mRNA (PMID 27188386)
- [NOG protein co-treated with trichostatin A co-treated with dorsomorphin co-treated with 4-(5-benzo(1,3)dioxol-5-yl-4-pyridin-2-yl-1H-imidazol-2-yl)benzamide] results in decreased expression of NFATC4 mRNA (PMID 27188386)
- [NOG protein co-treated with Valproic Acid co-treated with dorsomorphin co-treated with 4-(5-benzo(1,3)dioxol-5-yl-4-pyridin-2-yl-1H-imidazol-2-yl)benzamide] results in decreased expression of NFATC4 mRNA (PMID 27188386)
- [NOG protein co-treated with entinostat co-treated with dorsomorphin co-treated with 4-(5-benzo(1,3)dioxol-5-yl-4-pyridin-2-yl-1H-imidazol-2-yl)benzamide] results in increased expression of NFE2 mRNA (PMID 27188386)
- [4-(5-benzo(1,3)dioxol-5-yl-4-pyridin-2-yl-1H-imidazol-2-yl)benzamide co-treated with erastin] results in increased expression of NFE2L2 protein (PMID 30804470)
- [NOG protein co-treated with mercuric bromide co-treated with dorsomorphin co-treated with 4-(5-benzo(1,3)dioxol-5-yl-4-pyridin-2-yl-1H-imidazol-2-yl)benzamide] results in increased expression of NFE2L2 mRNA (PMID 27188386)
- [NOG protein co-treated with Panobinostat co-treated with dorsomorphin co-treated with 4-(5-benzo(1,3)dioxol-5-yl-4-pyridin-2-yl-1H-imidazol-2-yl)benzamide] results in increased expression of NFE2L2 mRNA (PMID 27188386)
- [NOG protein co-treated with p-Chloromercuribenzoic Acid co-treated with dorsomorphin co-treated with 4-(5-benzo(1,3)dioxol-5-yl-4-pyridin-2-yl-1H-imidazol-2-yl)benzamide] results in increased expression of NFE2L2 mRNA (PMID 27188386)
- [NOG protein co-treated with Phenylmercuric Acetate co-treated with dorsomorphin co-treated with 4-(5-benzo(1,3)dioxol-5-yl-4-pyridin-2-yl-1H-imidazol-2-yl)benzamide] results in increased expression of NFE2L2 mRNA (PMID 27188386)
- [NOG protein co-treated with trichostatin A co-treated with dorsomorphin co-treated with 4-(5-benzo(1,3)dioxol-5-yl-4-pyridin-2-yl-1H-imidazol-2-yl)benzamide] results in increased expression of NFE2L2 mRNA (PMID 27188386)
- [NOG protein co-treated with Valproic Acid co-treated with dorsomorphin co-treated with 4-(5-benzo(1,3)dioxol-5-yl-4-pyridin-2-yl-1H-imidazol-2-yl)benzamide] affects the expression of NFE2L2 mRNA (PMID 27188386)
- [NOG protein co-treated with Phenylmercuric Acetate co-treated with dorsomorphin co-treated with 4-(5-benzo(1,3)dioxol-5-yl-4-pyridin-2-yl-1H-imidazol-2-yl)benzamide] results in increased expression of NFE2L3 mRNA (PMID 27188386)
- [NOG protein co-treated with Valproic Acid co-treated with dorsomorphin co-treated with 4-(5-benzo(1,3)dioxol-5-yl-4-pyridin-2-yl-1H-imidazol-2-yl)benzamide] results in increased expression of NFE2L3 mRNA (PMID 27188386)
- [NOG protein co-treated with Valproic Acid co-treated with dorsomorphin co-treated with 4-(5-benzo(1,3)dioxol-5-yl-4-pyridin-2-yl-1H-imidazol-2-yl)benzamide] results in increased expression of NFIA mRNA (PMID 27188386)
- [NOG protein co-treated with entinostat co-treated with dorsomorphin co-treated with 4-(5-benzo(1,3)dioxol-5-yl-4-pyridin-2-yl-1H-imidazol-2-yl)benzamide] results in increased expression of NFIB mRNA (PMID 27188386)
- [NOG protein co-treated with mercuric bromide co-treated with dorsomorphin co-treated with 4-(5-benzo(1,3)dioxol-5-yl-4-pyridin-2-yl-1H-imidazol-2-yl)benzamide] results in increased expression of NFIB mRNA (PMID 27188386)
- [NOG protein co-treated with Panobinostat co-treated with dorsomorphin co-treated with 4-(5-benzo(1,3)dioxol-5-yl-4-pyridin-2-yl-1H-imidazol-2-yl)benzamide] results in increased expression of NFIB mRNA (PMID 27188386)
- [NOG protein co-treated with Phenylmercuric Acetate co-treated with dorsomorphin co-treated with 4-(5-benzo(1,3)dioxol-5-yl-4-pyridin-2-yl-1H-imidazol-2-yl)benzamide] results in increased expression of NFIB mRNA (PMID 27188386)
- [NOG protein co-treated with Phenylmercuric Acetate co-treated with dorsomorphin co-treated with 4-(5-benzo(1,3)dioxol-5-yl-4-pyridin-2-yl-1H-imidazol-2-yl)benzamide] results in decreased expression of NFIC mRNA (PMID 27188386)
- [NOG protein co-treated with p-Chloromercuribenzoic Acid co-treated with dorsomorphin co-treated with 4-(5-benzo(1,3)dioxol-5-yl-4-pyridin-2-yl-1H-imidazol-2-yl)benzamide] results in increased expression of NFKBIZ mRNA (PMID 27188386)
- [NOG protein co-treated with Phenylmercuric Acetate co-treated with dorsomorphin co-treated with 4-(5-benzo(1,3)dioxol-5-yl-4-pyridin-2-yl-1H-imidazol-2-yl)benzamide] results in increased expression of NFKBIZ mRNA (PMID 27188386)
- [NOG protein co-treated with entinostat co-treated with dorsomorphin co-treated with 4-(5-benzo(1,3)dioxol-5-yl-4-pyridin-2-yl-1H-imidazol-2-yl)benzamide] results in decreased expression of NFRKB mRNA (PMID 27188386)
- [NOG protein co-treated with Vorinostat co-treated with dorsomorphin co-treated with 4-(5-benzo(1,3)dioxol-5-yl-4-pyridin-2-yl-1H-imidazol-2-yl)benzamide] results in decreased expression of NFX1 mRNA (PMID 27188386)
- [NOG protein co-treated with Phenylmercuric Acetate co-treated with dorsomorphin co-treated with 4-(5-benzo(1,3)dioxol-5-yl-4-pyridin-2-yl-1H-imidazol-2-yl)benzamide] results in decreased expression of NFYB mRNA (PMID 27188386)
- [NOG protein co-treated with trichostatin A co-treated with dorsomorphin co-treated with 4-(5-benzo(1,3)dioxol-5-yl-4-pyridin-2-yl-1H-imidazol-2-yl)benzamide] results in decreased expression of NFYB mRNA (PMID 27188386)
- [NOG protein co-treated with Valproic Acid co-treated with dorsomorphin co-treated with 4-(5-benzo(1,3)dioxol-5-yl-4-pyridin-2-yl-1H-imidazol-2-yl)benzamide] results in decreased expression of NFYB mRNA (PMID 27188386)
- [NOG protein co-treated with belinostat co-treated with dorsomorphin co-treated with 4-(5-benzo(1,3)dioxol-5-yl-4-pyridin-2-yl-1H-imidazol-2-yl)benzamide] results in increased expression of NGEF mRNA (PMID 27188386)
- [NOG protein co-treated with entinostat co-treated with dorsomorphin co-treated with 4-(5-benzo(1,3)dioxol-5-yl-4-pyridin-2-yl-1H-imidazol-2-yl)benzamide] results in increased expression of NGEF mRNA (PMID 27188386)
- [NOG protein co-treated with Panobinostat co-treated with dorsomorphin co-treated with 4-(5-benzo(1,3)dioxol-5-yl-4-pyridin-2-yl-1H-imidazol-2-yl)benzamide] results in increased expression of NGEF mRNA (PMID 27188386)
- [NOG protein co-treated with Phenylmercuric Acetate co-treated with dorsomorphin co-treated with 4-(5-benzo(1,3)dioxol-5-yl-4-pyridin-2-yl-1H-imidazol-2-yl)benzamide] results in increased expression of NGEF mRNA (PMID 27188386)
- [NOG protein co-treated with Valproic Acid co-treated with dorsomorphin co-treated with 4-(5-benzo(1,3)dioxol-5-yl-4-pyridin-2-yl-1H-imidazol-2-yl)benzamide] results in decreased expression of NGEF mRNA (PMID 27188386)
- [NOG protein co-treated with Panobinostat co-treated with dorsomorphin co-treated with 4-(5-benzo(1,3)dioxol-5-yl-4-pyridin-2-yl-1H-imidazol-2-yl)benzamide] results in increased expression of NGFR mRNA (PMID 27188386)
- [NOG protein co-treated with trichostatin A co-treated with dorsomorphin co-treated with 4-(5-benzo(1,3)dioxol-5-yl-4-pyridin-2-yl-1H-imidazol-2-yl)benzamide] results in increased expression of NGFR mRNA (PMID 27188386)
- [NOG protein co-treated with Valproic Acid co-treated with dorsomorphin co-treated with 4-(5-benzo(1,3)dioxol-5-yl-4-pyridin-2-yl-1H-imidazol-2-yl)benzamide] results in increased expression of NGFR mRNA (PMID 27188386)
- [NOG protein co-treated with Vorinostat co-treated with dorsomorphin co-treated with 4-(5-benzo(1,3)dioxol-5-yl-4-pyridin-2-yl-1H-imidazol-2-yl)benzamide] results in increased expression of NGFR mRNA (PMID 27188386)
- [NOG protein co-treated with entinostat co-treated with dorsomorphin co-treated with 4-(5-benzo(1,3)dioxol-5-yl-4-pyridin-2-yl-1H-imidazol-2-yl)benzamide] results in increased expression of NHLH2 mRNA (PMID 27188386)
- [NOG protein co-treated with mercuric bromide co-treated with dorsomorphin co-treated with 4-(5-benzo(1,3)dioxol-5-yl-4-pyridin-2-yl-1H-imidazol-2-yl)benzamide] results in increased expression of NHLH2 mRNA (PMID 27188386)
- [NOG protein co-treated with methylmercuric chloride co-treated with dorsomorphin co-treated with 4-(5-benzo(1,3)dioxol-5-yl-4-pyridin-2-yl-1H-imidazol-2-yl)benzamide] results in increased expression of NHLH2 mRNA (PMID 27188386)
- [NOG protein co-treated with p-Chloromercuribenzoic Acid co-treated with dorsomorphin co-treated with 4-(5-benzo(1,3)dioxol-5-yl-4-pyridin-2-yl-1H-imidazol-2-yl)benzamide] results in increased expression of NHLH2 mRNA (PMID 27188386)
- [NOG protein co-treated with mercuric bromide co-treated with dorsomorphin co-treated with 4-(5-benzo(1,3)dioxol-5-yl-4-pyridin-2-yl-1H-imidazol-2-yl)benzamide] results in decreased expression of NHS mRNA (PMID 27188386)
- [NOG protein co-treated with p-Chloromercuribenzoic Acid co-treated with dorsomorphin co-treated with 4-(5-benzo(1,3)dioxol-5-yl-4-pyridin-2-yl-1H-imidazol-2-yl)benzamide] results in decreased expression of NHS mRNA (PMID 27188386)
- [NOG protein co-treated with methylmercuric chloride co-treated with dorsomorphin co-treated with 4-(5-benzo(1,3)dioxol-5-yl-4-pyridin-2-yl-1H-imidazol-2-yl)benzamide] results in increased expression of NHSL1 mRNA (PMID 27188386)
- [NOG protein co-treated with Phenylmercuric Acetate co-treated with dorsomorphin co-treated with 4-(5-benzo(1,3)dioxol-5-yl-4-pyridin-2-yl-1H-imidazol-2-yl)benzamide] results in increased expression of NHSL1 mRNA (PMID 27188386)
- [NOG protein co-treated with entinostat co-treated with dorsomorphin co-treated with 4-(5-benzo(1,3)dioxol-5-yl-4-pyridin-2-yl-1H-imidazol-2-yl)benzamide] results in increased expression of NIBAN1 mRNA (PMID 27188386)
- [NOG protein co-treated with mercuric bromide co-treated with dorsomorphin co-treated with 4-(5-benzo(1,3)dioxol-5-yl-4-pyridin-2-yl-1H-imidazol-2-yl)benzamide] results in increased expression of NIBAN1 mRNA (PMID 27188386)
- [NOG protein co-treated with Phenylmercuric Acetate co-treated with dorsomorphin co-treated with 4-(5-benzo(1,3)dioxol-5-yl-4-pyridin-2-yl-1H-imidazol-2-yl)benzamide] results in increased expression of NIBAN1 mRNA (PMID 27188386)
- [NOG protein co-treated with Phenylmercuric Acetate co-treated with dorsomorphin co-treated with 4-(5-benzo(1,3)dioxol-5-yl-4-pyridin-2-yl-1H-imidazol-2-yl)benzamide] results in increased expression of NIBAN2 mRNA (PMID 27188386)
- [NOG protein co-treated with Valproic Acid co-treated with dorsomorphin co-treated with 4-(5-benzo(1,3)dioxol-5-yl-4-pyridin-2-yl-1H-imidazol-2-yl)benzamide] results in increased expression of NIBAN2 mRNA (PMID 27188386)
- [NOG protein co-treated with trichostatin A co-treated with dorsomorphin co-treated with 4-(5-benzo(1,3)dioxol-5-yl-4-pyridin-2-yl-1H-imidazol-2-yl)benzamide] results in increased expression of NID1 mRNA (PMID 27188386)
- [NOG protein co-treated with Valproic Acid co-treated with dorsomorphin co-treated with 4-(5-benzo(1,3)dioxol-5-yl-4-pyridin-2-yl-1H-imidazol-2-yl)benzamide] results in increased expression of NID1 mRNA (PMID 27188386)
- [NOG protein co-treated with trichostatin A co-treated with dorsomorphin co-treated with 4-(5-benzo(1,3)dioxol-5-yl-4-pyridin-2-yl-1H-imidazol-2-yl)benzamide] results in increased expression of NIFK mRNA (PMID 27188386)
- [NOG protein co-treated with belinostat co-treated with dorsomorphin co-treated with 4-(5-benzo(1,3)dioxol-5-yl-4-pyridin-2-yl-1H-imidazol-2-yl)benzamide] results in decreased expression of NIFK-AS1 mRNA (PMID 27188386)
- [NOG protein co-treated with entinostat co-treated with dorsomorphin co-treated with 4-(5-benzo(1,3)dioxol-5-yl-4-pyridin-2-yl-1H-imidazol-2-yl)benzamide] results in decreased expression of NIFK-AS1 mRNA (PMID 27188386)
- [NOG protein co-treated with Panobinostat co-treated with dorsomorphin co-treated with 4-(5-benzo(1,3)dioxol-5-yl-4-pyridin-2-yl-1H-imidazol-2-yl)benzamide] results in decreased expression of NIFK-AS1 mRNA (PMID 27188386)
- [NOG protein co-treated with Phenylmercuric Acetate co-treated with dorsomorphin co-treated with 4-(5-benzo(1,3)dioxol-5-yl-4-pyridin-2-yl-1H-imidazol-2-yl)benzamide] results in decreased expression of NIFK-AS1 mRNA (PMID 27188386)
- [NOG protein co-treated with Valproic Acid co-treated with dorsomorphin co-treated with 4-(5-benzo(1,3)dioxol-5-yl-4-pyridin-2-yl-1H-imidazol-2-yl)benzamide] results in decreased expression of NIFK-AS1 mRNA (PMID 27188386)
- [NOG protein co-treated with entinostat co-treated with dorsomorphin co-treated with 4-(5-benzo(1,3)dioxol-5-yl-4-pyridin-2-yl-1H-imidazol-2-yl)benzamide] results in decreased expression of NIN mRNA (PMID 27188386)
- [NOG protein co-treated with trichostatin A co-treated with dorsomorphin co-treated with 4-(5-benzo(1,3)dioxol-5-yl-4-pyridin-2-yl-1H-imidazol-2-yl)benzamide] results in decreased expression of NIN mRNA (PMID 27188386)
- [NOG protein co-treated with Valproic Acid co-treated with dorsomorphin co-treated with 4-(5-benzo(1,3)dioxol-5-yl-4-pyridin-2-yl-1H-imidazol-2-yl)benzamide] results in decreased expression of NIN mRNA (PMID 27188386)
- [NOG protein co-treated with Vorinostat co-treated with dorsomorphin co-treated with 4-(5-benzo(1,3)dioxol-5-yl-4-pyridin-2-yl-1H-imidazol-2-yl)benzamide] results in decreased expression of NIN mRNA (PMID 27188386)
- [NOG protein co-treated with Vorinostat co-treated with dorsomorphin co-treated with 4-(5-benzo(1,3)dioxol-5-yl-4-pyridin-2-yl-1H-imidazol-2-yl)benzamide] results in increased expression of NIP7 mRNA (PMID 27188386)
- [NOG protein co-treated with trichostatin A co-treated with dorsomorphin co-treated with 4-(5-benzo(1,3)dioxol-5-yl-4-pyridin-2-yl-1H-imidazol-2-yl)benzamide] results in decreased expression of NIPA1 mRNA (PMID 27188386)
- [NOG protein co-treated with Phenylmercuric Acetate co-treated with dorsomorphin co-treated with 4-(5-benzo(1,3)dioxol-5-yl-4-pyridin-2-yl-1H-imidazol-2-yl)benzamide] results in increased expression of NIPAL1 mRNA (PMID 27188386)
- [NOG protein co-treated with mercuric bromide co-treated with dorsomorphin co-treated with 4-(5-benzo(1,3)dioxol-5-yl-4-pyridin-2-yl-1H-imidazol-2-yl)benzamide] results in increased expression of NIPAL2 mRNA (PMID 27188386)
- [NOG protein co-treated with Panobinostat co-treated with dorsomorphin co-treated with 4-(5-benzo(1,3)dioxol-5-yl-4-pyridin-2-yl-1H-imidazol-2-yl)benzamide] results in increased expression of NIPAL2 mRNA (PMID 27188386)
- [NOG protein co-treated with Phenylmercuric Acetate co-treated with dorsomorphin co-treated with 4-(5-benzo(1,3)dioxol-5-yl-4-pyridin-2-yl-1H-imidazol-2-yl)benzamide] results in increased expression of NIPAL2 mRNA (PMID 27188386)
- [NOG protein co-treated with trichostatin A co-treated with dorsomorphin co-treated with 4-(5-benzo(1,3)dioxol-5-yl-4-pyridin-2-yl-1H-imidazol-2-yl)benzamide] results in decreased expression of NIPBL mRNA (PMID 27188386)
- [NOG protein co-treated with trichostatin A co-treated with dorsomorphin co-treated with 4-(5-benzo(1,3)dioxol-5-yl-4-pyridin-2-yl-1H-imidazol-2-yl)benzamide] results in decreased expression of NIPSNAP1 mRNA (PMID 27188386)
- [NOG protein co-treated with Valproic Acid co-treated with dorsomorphin co-treated with 4-(5-benzo(1,3)dioxol-5-yl-4-pyridin-2-yl-1H-imidazol-2-yl)benzamide] results in decreased expression of NIPSNAP1 mRNA (PMID 27188386)
- [NOG protein co-treated with Phenylmercuric Acetate co-treated with dorsomorphin co-treated with 4-(5-benzo(1,3)dioxol-5-yl-4-pyridin-2-yl-1H-imidazol-2-yl)benzamide] results in decreased expression of NKAIN1 mRNA (PMID 27188386)
- [NOG protein co-treated with Valproic Acid co-treated with dorsomorphin co-treated with 4-(5-benzo(1,3)dioxol-5-yl-4-pyridin-2-yl-1H-imidazol-2-yl)benzamide] results in increased expression of NKAIN2 mRNA (PMID 27188386)
- [NOG protein co-treated with entinostat co-treated with dorsomorphin co-treated with 4-(5-benzo(1,3)dioxol-5-yl-4-pyridin-2-yl-1H-imidazol-2-yl)benzamide] results in decreased expression of NKAIN3 mRNA (PMID 27188386)
- [NOG protein co-treated with mercuric bromide co-treated with dorsomorphin co-treated with 4-(5-benzo(1,3)dioxol-5-yl-4-pyridin-2-yl-1H-imidazol-2-yl)benzamide] results in decreased expression of NKAIN3 mRNA (PMID 27188386)
- [NOG protein co-treated with methylmercuric chloride co-treated with dorsomorphin co-treated with 4-(5-benzo(1,3)dioxol-5-yl-4-pyridin-2-yl-1H-imidazol-2-yl)benzamide] results in decreased expression of NKAIN3 mRNA (PMID 27188386)
- [NOG protein co-treated with Panobinostat co-treated with dorsomorphin co-treated with 4-(5-benzo(1,3)dioxol-5-yl-4-pyridin-2-yl-1H-imidazol-2-yl)benzamide] results in decreased expression of NKAIN3 mRNA (PMID 27188386)
- [NOG protein co-treated with p-Chloromercuribenzoic Acid co-treated with dorsomorphin co-treated with 4-(5-benzo(1,3)dioxol-5-yl-4-pyridin-2-yl-1H-imidazol-2-yl)benzamide] results in decreased expression of NKAIN3 mRNA (PMID 27188386)
- [NOG protein co-treated with Phenylmercuric Acetate co-treated with dorsomorphin co-treated with 4-(5-benzo(1,3)dioxol-5-yl-4-pyridin-2-yl-1H-imidazol-2-yl)benzamide] results in decreased expression of NKAIN3 mRNA (PMID 27188386)
- [NOG protein co-treated with trichostatin A co-treated with dorsomorphin co-treated with 4-(5-benzo(1,3)dioxol-5-yl-4-pyridin-2-yl-1H-imidazol-2-yl)benzamide] results in decreased expression of NKAIN3 mRNA (PMID 27188386)
- [NOG protein co-treated with Valproic Acid co-treated with dorsomorphin co-treated with 4-(5-benzo(1,3)dioxol-5-yl-4-pyridin-2-yl-1H-imidazol-2-yl)benzamide] results in decreased expression of NKAIN3 mRNA (PMID 27188386)
- [NOG protein co-treated with trichostatin A co-treated with dorsomorphin co-treated with 4-(5-benzo(1,3)dioxol-5-yl-4-pyridin-2-yl-1H-imidazol-2-yl)benzamide] results in decreased expression of NKAIN4 mRNA (PMID 27188386)
- [NOG protein co-treated with Valproic Acid co-treated with dorsomorphin co-treated with 4-(5-benzo(1,3)dioxol-5-yl-4-pyridin-2-yl-1H-imidazol-2-yl)benzamide] results in decreased expression of NKAIN4 mRNA (PMID 27188386)
- [NOG protein co-treated with Vorinostat co-treated with dorsomorphin co-treated with 4-(5-benzo(1,3)dioxol-5-yl-4-pyridin-2-yl-1H-imidazol-2-yl)benzamide] results in decreased expression of NKAIN4 mRNA (PMID 27188386)
- [NOG protein co-treated with Phenylmercuric Acetate co-treated with dorsomorphin co-treated with 4-(5-benzo(1,3)dioxol-5-yl-4-pyridin-2-yl-1H-imidazol-2-yl)benzamide] results in decreased expression of NKAPD1 mRNA (PMID 27188386)
- [NOG protein co-treated with Panobinostat co-treated with dorsomorphin co-treated with 4-(5-benzo(1,3)dioxol-5-yl-4-pyridin-2-yl-1H-imidazol-2-yl)benzamide] results in increased expression of NKD1 mRNA (PMID 27188386)
- [NOG protein co-treated with trichostatin A co-treated with dorsomorphin co-treated with 4-(5-benzo(1,3)dioxol-5-yl-4-pyridin-2-yl-1H-imidazol-2-yl)benzamide] results in increased expression of NKD1 mRNA (PMID 27188386)
- [NOG protein co-treated with Valproic Acid co-treated with dorsomorphin co-treated with 4-(5-benzo(1,3)dioxol-5-yl-4-pyridin-2-yl-1H-imidazol-2-yl)benzamide] results in increased expression of NKD1 mRNA (PMID 27188386)
- [NOG protein co-treated with Vorinostat co-treated with dorsomorphin co-treated with 4-(5-benzo(1,3)dioxol-5-yl-4-pyridin-2-yl-1H-imidazol-2-yl)benzamide] results in increased expression of NKD1 mRNA (PMID 27188386)
- [NOG protein co-treated with trichostatin A co-treated with dorsomorphin co-treated with 4-(5-benzo(1,3)dioxol-5-yl-4-pyridin-2-yl-1H-imidazol-2-yl)benzamide] results in decreased expression of NKIRAS1 mRNA (PMID 27188386)
- [NOG protein co-treated with Valproic Acid co-treated with dorsomorphin co-treated with 4-(5-benzo(1,3)dioxol-5-yl-4-pyridin-2-yl-1H-imidazol-2-yl)benzamide] results in decreased expression of NKTR mRNA (PMID 27188386)
- [NOG protein co-treated with entinostat co-treated with dorsomorphin co-treated with 4-(5-benzo(1,3)dioxol-5-yl-4-pyridin-2-yl-1H-imidazol-2-yl)benzamide] results in decreased expression of NLGN1 mRNA (PMID 27188386)
- [NOG protein co-treated with Panobinostat co-treated with dorsomorphin co-treated with 4-(5-benzo(1,3)dioxol-5-yl-4-pyridin-2-yl-1H-imidazol-2-yl)benzamide] results in decreased expression of NLGN1 mRNA (PMID 27188386)
- [NOG protein co-treated with Phenylmercuric Acetate co-treated with dorsomorphin co-treated with 4-(5-benzo(1,3)dioxol-5-yl-4-pyridin-2-yl-1H-imidazol-2-yl)benzamide] results in decreased expression of NLGN1 mRNA (PMID 27188386)
- [NOG protein co-treated with trichostatin A co-treated with dorsomorphin co-treated with 4-(5-benzo(1,3)dioxol-5-yl-4-pyridin-2-yl-1H-imidazol-2-yl)benzamide] results in decreased expression of NLGN1 mRNA (PMID 27188386)
- [NOG protein co-treated with Valproic Acid co-treated with dorsomorphin co-treated with 4-(5-benzo(1,3)dioxol-5-yl-4-pyridin-2-yl-1H-imidazol-2-yl)benzamide] results in decreased expression of NLGN1 mRNA (PMID 27188386)
- [NOG protein co-treated with belinostat co-treated with dorsomorphin co-treated with 4-(5-benzo(1,3)dioxol-5-yl-4-pyridin-2-yl-1H-imidazol-2-yl)benzamide] results in decreased expression of NLGN3 mRNA (PMID 27188386)
- [NOG protein co-treated with Phenylmercuric Acetate co-treated with dorsomorphin co-treated with 4-(5-benzo(1,3)dioxol-5-yl-4-pyridin-2-yl-1H-imidazol-2-yl)benzamide] results in decreased expression of NLGN3 mRNA (PMID 27188386)
- [NOG protein co-treated with trichostatin A co-treated with dorsomorphin co-treated with 4-(5-benzo(1,3)dioxol-5-yl-4-pyridin-2-yl-1H-imidazol-2-yl)benzamide] results in decreased expression of NLGN3 mRNA (PMID 27188386)
- [NOG protein co-treated with entinostat co-treated with dorsomorphin co-treated with 4-(5-benzo(1,3)dioxol-5-yl-4-pyridin-2-yl-1H-imidazol-2-yl)benzamide] results in increased expression of NLN mRNA (PMID 27188386)
- [NOG protein co-treated with mercuric bromide co-treated with dorsomorphin co-treated with 4-(5-benzo(1,3)dioxol-5-yl-4-pyridin-2-yl-1H-imidazol-2-yl)benzamide] results in increased expression of NLN mRNA (PMID 27188386)
- [NOG protein co-treated with methylmercuric chloride co-treated with dorsomorphin co-treated with 4-(5-benzo(1,3)dioxol-5-yl-4-pyridin-2-yl-1H-imidazol-2-yl)benzamide] results in increased expression of NLN mRNA (PMID 27188386)
- [NOG protein co-treated with trichostatin A co-treated with dorsomorphin co-treated with 4-(5-benzo(1,3)dioxol-5-yl-4-pyridin-2-yl-1H-imidazol-2-yl)benzamide] results in increased expression of NLN mRNA (PMID 27188386)
- [NOG protein co-treated with Valproic Acid co-treated with dorsomorphin co-treated with 4-(5-benzo(1,3)dioxol-5-yl-4-pyridin-2-yl-1H-imidazol-2-yl)benzamide] results in increased expression of NLN mRNA (PMID 27188386)
- [NOG protein co-treated with p-Chloromercuribenzoic Acid co-treated with dorsomorphin co-treated with 4-(5-benzo(1,3)dioxol-5-yl-4-pyridin-2-yl-1H-imidazol-2-yl)benzamide] results in increased expression of NLRP7 mRNA (PMID 27188386)
- [NOG protein co-treated with mercuric bromide co-treated with dorsomorphin co-treated with 4-(5-benzo(1,3)dioxol-5-yl-4-pyridin-2-yl-1H-imidazol-2-yl)benzamide] results in decreased expression of NLRX1 mRNA (PMID 27188386)
- [NOG protein co-treated with Phenylmercuric Acetate co-treated with dorsomorphin co-treated with 4-(5-benzo(1,3)dioxol-5-yl-4-pyridin-2-yl-1H-imidazol-2-yl)benzamide] results in decreased expression of NLRX1 mRNA (PMID 27188386)
- [NOG protein co-treated with Phenylmercuric Acetate co-treated with dorsomorphin co-treated with 4-(5-benzo(1,3)dioxol-5-yl-4-pyridin-2-yl-1H-imidazol-2-yl)benzamide] results in increased expression of NME1 mRNA (PMID 27188386)
- [NOG protein co-treated with trichostatin A co-treated with dorsomorphin co-treated with 4-(5-benzo(1,3)dioxol-5-yl-4-pyridin-2-yl-1H-imidazol-2-yl)benzamide] results in increased expression of NME1 mRNA (PMID 27188386)
- [NOG protein co-treated with Valproic Acid co-treated with dorsomorphin co-treated with 4-(5-benzo(1,3)dioxol-5-yl-4-pyridin-2-yl-1H-imidazol-2-yl)benzamide] results in increased expression of NME1 mRNA (PMID 27188386)
- [NOG protein co-treated with Phenylmercuric Acetate co-treated with dorsomorphin co-treated with 4-(5-benzo(1,3)dioxol-5-yl-4-pyridin-2-yl-1H-imidazol-2-yl)benzamide] results in decreased expression of NME4 mRNA (PMID 27188386)
- [NOG protein co-treated with belinostat co-treated with dorsomorphin co-treated with 4-(5-benzo(1,3)dioxol-5-yl-4-pyridin-2-yl-1H-imidazol-2-yl)benzamide] results in increased expression of NME8 mRNA (PMID 27188386)
- [NOG protein co-treated with mercuric bromide co-treated with dorsomorphin co-treated with 4-(5-benzo(1,3)dioxol-5-yl-4-pyridin-2-yl-1H-imidazol-2-yl)benzamide] results in increased expression of NME8 mRNA (PMID 27188386)
- [NOG protein co-treated with Panobinostat co-treated with dorsomorphin co-treated with 4-(5-benzo(1,3)dioxol-5-yl-4-pyridin-2-yl-1H-imidazol-2-yl)benzamide] results in increased expression of NME8 mRNA (PMID 27188386)
- [NOG protein co-treated with Phenylmercuric Acetate co-treated with dorsomorphin co-treated with 4-(5-benzo(1,3)dioxol-5-yl-4-pyridin-2-yl-1H-imidazol-2-yl)benzamide] results in increased expression of NME8 mRNA (PMID 27188386)
- [NOG protein co-treated with trichostatin A co-treated with dorsomorphin co-treated with 4-(5-benzo(1,3)dioxol-5-yl-4-pyridin-2-yl-1H-imidazol-2-yl)benzamide] results in increased expression of NME8 mRNA (PMID 27188386)
- [NOG protein co-treated with Valproic Acid co-treated with dorsomorphin co-treated with 4-(5-benzo(1,3)dioxol-5-yl-4-pyridin-2-yl-1H-imidazol-2-yl)benzamide] results in increased expression of NME8 mRNA (PMID 27188386)
- [NOG protein co-treated with Vorinostat co-treated with dorsomorphin co-treated with 4-(5-benzo(1,3)dioxol-5-yl-4-pyridin-2-yl-1H-imidazol-2-yl)benzamide] results in increased expression of NME8 mRNA (PMID 27188386)
